A human gene variant entry

[Variations]
* mutations; OmimVar: 611801

[Networks]
* GPI-anchor biosynthesis (nt06018)

[Diseases]
* Hyperphosphatasia with mental retardation syndrome (H01488)

This variant is PGAP3 deficiency.
KEGG variant 93210v1, Homo sapiens
Type: Loss of function
Gene: PGAP3  post-GPI attachment to proteins phospholipase 3

[References]
* Howard MF et al. Mutations in PGAP3 impair GPI-anchor maturation, causing a subtype of hyperphosphatasia with mental retardation. Am J Hum Genet 94:278-87 (2014) doi:10.1016/j.ajhg.2013.12.012
